Pathway: L-isoleucine biosynthesis
Organism: Cereibacter sphaeroides (strain ATCC 17025 / ATH 2.4.3) (Rhodobacter sphaeroides)

Class: Amino-acid biosynthesis

Sub-pathway: L-isoleucine from 2-oxobutanoate
Step 2 of 4: Ketol-acid reductoisomerase (NADP(+)), gene ilvC (Rsph17025_0651), UniProt A4WQ93, EC 1.1.1.86
  (2R)-2,3-dihydroxy-3-methylbutanoate + NADP(+) = (2S)-2-acetolactate + NADPH + H(+) [RHEA:22068]
  (2R,3R)-2,3-dihydroxy-3-methylpentanoate + NADP(+) = (S)-2-ethyl-2-hydroxy-3-oxobutanoate + NADPH + H(+) [RHEA:13493]
  Cofactors: Mg(2+)
  Evidence for the pathway: by sequence model
